PVRIG
Organism: Homo sapiens

Complexes listed under this subunit:
PVRIG, NECTIN2 [PDB; PDB:9e6y, PDB:8x6b]